isosteviol
organism not stated, Comparative Toxicogenomics Database, MeSH C515747

Isosteviol results in increased expression of mRNA:
- ACACA, ACACB, AKT1, FASN, GCG, INSR, IRS1, IRS2, PAX6, PCSK2, PIK3R1, SREBF2 (PMID 22479612)

Interactions in context:
- [isosteviol co-treated with Palmitic Acid] results in increased expression of AKT1 mRNA (PMID 22479612)
- [isosteviol co-treated with Palmitic Acid] results in increased expression of IRS1 mRNA (PMID 22479612)
- isosteviol promotes the reaction [Palmitic Acid results in increased expression of IRS2 mRNA] (PMID 22479612)
- [isosteviol co-treated with Palmitic Acid] results in increased expression of PIK3R1 mRNA (PMID 22479612)
